MNXR154101: 6-methyl-3-hydroxy-octanoyl-ACP hydro-lyase

Reaction: 6-methyl-3-hydroxy-octanoyl-ACP (MNXM1092000) = 6-methyl-trans-oct-2-enoyl-ACP (MNXM1092006) + H2O (WATER)
Not balanced or not checked.
Compounds:
- 6-methyl-3-hydroxy-octanoyl-ACP (MNXM1092000; biggM:6m3hoACP)
- 6-methyl-trans-oct-2-enoyl-ACP (MNXM1092006; biggM:6mto2eACP)
- H2O (WATER; mnx:WATER), H2O, charge 0, SMILES [H]O[H]

The same reaction in each source database:
- BiGG 6M3HOAHL (6-methyl-3-hydroxy-octanoyl-ACP hydro-lyase): H2O H2O + 6-methyl-trans-oct-2-enoyl-ACP = 6-methyl-3-hydroxy-octanoyl-ACP
